Candidate Homo sapiens genes, from OCR of the figure and alias matching: PTCRA, HPR, TCF23, PAEP, MFAP1, NADK, ALAD, WDTC1

Caption: Synthetic pathways of E. coli for production of fuels and chemicals in our lab: 4(a) Native metabolic pathways of glucose fermentation in E. coli; 4(b) synthetic pathways for production of D-lactate, ethanol, L-lactate and L-alanine; 4(c) synthetic pathways for production of pyruvate and acetate; 4(d) synthetic pathway for production of xylitol, 4(e) synthetic pathway for production of succinate. ★ indicate gene deletion. Genes and enzymes: ackA, acetate kinase; adhAB, alcohol dehydrogenase (Z. mobilis); adhE, alcohol/aldehyde dehydrogenase; alaD, L-alanine dehydrogenase (G. stearothermophilus); crr, glucose-specific phosphotransferase enzyme IIA component; frd, fumarate reductase; fum, fumarase; galP, galactose-proton symporter (glucose permease); glk, glucokinase; ldhA, D-lactate dehydrogenase; ldhL, L-lactate dehydrogenase (P. acidilactici); mdh, malate dehydrogenase; pdc, pyruvate decarboxylase; pflB, pyruvate formate-lyase; ppc, phosphoenolpyruvate carboxylase; pta, phosphate acetyltransferase; ptsG, PTS system glucose-specific EIICB component; ptsH, phosphocarrier protein HPr; ptsI, phosphoenolpyruvate-protein phosphotransferase (Phosphotransferase system, enzyme I); pyk, pyruvate kinase; xrd, xylose reductase (C. boidinii); xylB, xylulokinase. Metabolites: G6P, glucose-6-phosphate; G3P, glycerol-3-phosphate; PEP, phosphoenol pyruvate; X5P, D-xylulose-5-phosphate.
Paper: Metabolic Engineering for Production of Biorenewable Fuels and Chemicals: Contributions of Synthetic Biology. Laura R. Jarboe, et al. J Biomed Biotechnol. 2010;2010:761042. PMC2857869
Pathway figure: Metabolic Engineering for Production of Biorenewable Fuels and Chemicals: Contributions of Synthetic Biology
